CXCR2
Organism: Homo sapiens

Complexes listed under this subunit:
- CXCR2, CXCL6 [PDB; PDB:8xwm]
- CXCL2 x2, CXCR2 [PDB; PDB:8xvu]
- CXCL1 x2, CXCR2 [PDB; PDB:8xwa]
- CXCL3 x2, CXCR2 [PDB; PDB:8xwf]
- CXCR2 x2 [PDB; PDB:6kva, PDB:6kvf]
- CXCR2 x2, CXCL5 x2 [PDB; PDB:8xws]
- CD74_CXCR2: CD74, CXCR2 [CellChatDB, Cellinker]
- VASP-CXCR2 complex, CXCL8 stimulated: CXCR2, VASP [CORUM; PMID 21876773]
- CXCL8-CXCR2 receptor-ligand complex: CXCL8 x2, CXCR2 [ComplexPortal, PDB; PMID 29143165, 32610344, 14755292, 37433790; PDB:8xwn]